ZNF365: pathway-derived functional interactions
Reactome functional interaction network. Organism: Homo sapiens.

ZNF365 is acted on by [expression control] BCL11A, EP300, MEF2A, MEF2C, RXRA.